C-terminal glycyl-N-{5-[(4-hydroxyphenyl)methyl]-4,4-dimethyl-2-oxopyrrolidin-3-yl}acetamide residue (cpd39128) in ModelSEED biochemistry

formula C15H21N3O3R, charge 1; SMILES *[NH2+]CC(=O)NC1C(=O)NC(Cc2ccc(O)cc2)C1(C)C

Synonyms: MftA*; a C-terminal [mycofactocin precursor peptide]-glycyl-3-amino-5-[(4-hydroxyphenyl)methyl]-4,4-dimethylpyrrolidin-2-one; a [mycofactocin precursor peptide] with a tyramine-valine cross-link

MetaCyc MftA-GV-Tyramine-Crosslink; ChEBI 156518

Consumed in:
- L-Methionine + H+ + 5'-Deoxyadenosine + Acceptor + C-terminal glycyl-N-{5-[(4-hydroxyphenyl)methyl]-4,4-dimethyl-2-oxopyrrolidin-3-yl}acetamide residue <=> S-Adenosyl-L-methionine + Donor-H2 + a C-terminal [mycofactocin precursor peptide]-glycyl-L-valyl-decarboxylated L-tyrosine (rxn58302)
- H2O + C-terminal glycyl-N-{5-[(4-hydroxyphenyl)methyl]-4,4-dimethyl-2-oxopyrrolidin-3-yl}acetamide residue <=> N-Alkylglycine + 3-amino-5-[(4-hydroxyphenyl)methyl]-4,4-dimethyl-2-pyrrolidin-2-one (rxn60576)